A Model For Human Ventricular Tissue - M-cell variant (CellML model, repository ComputationalPhysiology/odezoo)

Publication: PMID 14656705

This variant of the model was created by Penny Noble of Oxford University, and represents the parameters given for the M-cell variant in Ten Tusscher et al. 2004. A stimulus protocol component has been added to the model to allow simulation of trains of action potentials. This file is known to run in OpenCell and COR to recreate the published results. The units have been checked and they are consistent.
ABSTRACT: The experimental and clinical possibilities for studying cardiac arrhythmias in human ventricular myocardium are very limited. Therefore, the use of alternative methods such as computer simulations is of great importance. In this article we introduce a mathematical model of the action potential of human ventricular cells that, while including a high level of electrophysiological detail, is computationally cost-effective enough to be applied in large-scale spatial simulations for the study of reentrant arrhythmias. The model is based on recent experimental data on most of the major ionic currents: the fast sodium, L-type calcium, transient outward, rapid and slow delayed rectifier, and inward rectifier currents. The model includes a basic calcium dynamics, allowing for the realistic modeling of calcium transients, calcium current inactivation, and the contraction staircase. We are able to reproduce human epicardial, endocardial, and M cell action potentials and show that differences can be explained by differences in the transient outward and slow delayed rectifier currents. Our model reproduces the experimentally observed data on action potential duration restitution, which is an important characteristic for reentrant arrhythmias. The conduction velocity restitution of our model is broader than in other models and agrees better with available data. Finally, we model the dynamics of spiral wave rotation in a two-dimensional sheet of human ventricular tissue and show that the spiral wave follows a complex meandering pattern and has a period of 265 ms. We conclude that the proposed model reproduces a variety of electrophysiological behaviors and provides a basis for studies of reentrant arrhythmias in human ventricular tissue.
The original paper reference is cited below:
A model for human ventricular tissue, K.H.W.J. ten Tusscher, D. Noble, P.J. Noble, and A.V. Panfilov, 2004, American Journal of Physiology , 286, H1573-H1589. PubMed ID: 14656705

Component membrane
  values: V = -86.2 millivolt, R = 8314.47 joule per mole kelvin, T = 310 kelvin, F = 96485.3 coulomb per millimole, Cm = 0.185 microF, V_c = 0.016404 micrometre3, stim_start = 10 millisecond, stim_period = 1000 millisecond, stim_duration = 1 millisecond, stim_amplitude = 52 picoA per picoF
  i_Stim = {-stim_amplitude if time - floor(time / stim_period) * stim_period >= stim_start and time - floor(time / stim_period) * stim_period <= stim_start + stim_duration; otherwise 0}
  d(V)/dtime = (-1) / 1 * (i_K1 + i_to + i_Kr + i_Ks + i_CaL + i_NaK + i_Na + i_b_Na + i_NaCa + i_b_Ca + i_p_K + i_p_Ca + i_Stim)
Component reversal_potentials
  values: P_kna = 0.03
  E_Na = R * T / F * ln(Na_o / Na_i)
  E_K = R * T / F * ln(K_o / K_i)
  E_Ks = R * T / F * ln((K_o + P_kna * Na_o) / (K_i + P_kna * Na_i))
  E_Ca = 0.5 * R * T / F * ln(Ca_o / Ca_i)
Component inward_rectifier_potassium_current
  values: g_K1 = 5.405 nanoS per picoF
  alpha_K1 = 0.1 / (1 + exp(0.06 * (V - E_K - 200)))
  beta_K1 = (3 * exp(0.0002 * (V - E_K + 100)) + exp(0.1 * (V - E_K - 10))) / (1 + exp((-0.5) * (V - E_K)))
  xK1_inf = alpha_K1 / (alpha_K1 + beta_K1)
  i_K1 = g_K1 * xK1_inf * sqrt(K_o / 5.4) * (V - E_K)
Component rapid_time_dependent_potassium_current
  values: g_Kr = 0.096 nanoS per picoF
  i_Kr = g_Kr * sqrt(K_o / 5.4) * Xr1 * Xr2 * (V - E_K)
Component rapid_time_dependent_potassium_current_Xr1_gate
  values: Xr1 = 0
  xr1_inf = 1 / (1 + exp((-26 - V) / 7))
  alpha_xr1 = 450 / (1 + exp((-45 - V) / 10))
  beta_xr1 = 6 / (1 + exp((V + 30) / 11.5))
  tau_xr1 = 1 * alpha_xr1 * beta_xr1
  d(Xr1)/dtime = (xr1_inf - Xr1) / tau_xr1
Component rapid_time_dependent_potassium_current_Xr2_gate
  values: Xr2 = 1
  xr2_inf = 1 / (1 + exp((V + 88) / 24))
  alpha_xr2 = 3 / (1 + exp((-60 - V) / 20))
  beta_xr2 = 1.12 / (1 + exp((V - 60) / 20))
  tau_xr2 = 1 * alpha_xr2 * beta_xr2
  d(Xr2)/dtime = (xr2_inf - Xr2) / tau_xr2
Component slow_time_dependent_potassium_current
  values: g_Ks = 0.062 nanoS per picoF
  i_Ks = g_Ks * Xs^2 * (V - E_Ks)
Component slow_time_dependent_potassium_current_Xs_gate
  values: Xs = 0
  xs_inf = 1 / (1 + exp((-5 - V) / 14))
  alpha_xs = 1100 / sqrt(1 + exp((-10 - V) / 6))
  beta_xs = 1 / (1 + exp((V - 60) / 20))
  tau_xs = 1 * alpha_xs * beta_xs
  d(Xs)/dtime = (xs_inf - Xs) / tau_xs
Component fast_sodium_current
  values: g_Na = 14.838 nanoS per picoF
  i_Na = g_Na * m^3 * h * j * (V - E_Na)
Component fast_sodium_current_m_gate
  values: m = 0
  m_inf = 1 / (1 + exp((-56.86 - V) / 9.03))^2
  alpha_m = 1 / (1 + exp((-60 - V) / 5))
  beta_m = 0.1 / (1 + exp((V + 35) / 5)) + 0.1 / (1 + exp((V - 50) / 200))
  tau_m = 1 * alpha_m * beta_m
  d(m)/dtime = (m_inf - m) / tau_m
Component fast_sodium_current_h_gate
  values: h = 0.75
  h_inf = 1 / (1 + exp((V + 71.55) / 7.43))^2
  alpha_h = {0.057 * exp((-(V + 80)) / 6.8) if V < -40; otherwise 0}
  beta_h = {2.7 * exp(0.079 * V) + 310000 * exp(0.3485 * V) if V < -40; otherwise 0.77 / (0.13 * (1 + exp((V + 10.66) / (-11.1))))}
  tau_h = 1 / (alpha_h + beta_h)
  d(h)/dtime = (h_inf - h) / tau_h
Component fast_sodium_current_j_gate
  values: j = 0.75
  j_inf = 1 / (1 + exp((V + 71.55) / 7.43))^2
  alpha_j = {((-25428) * exp(0.2444 * V) - 6.948e-06 * exp((-0.04391) * V)) * (V + 37.78) / 1 / (1 + exp(0.311 * (V + 79.23))) if V < -40; otherwise 0}
  beta_j = {0.02424 * exp((-0.01052) * V) / (1 + exp((-0.1378) * (V + 40.14))) if V < -40; otherwise 0.6 * exp(0.057 * V) / (1 + exp((-0.1) * (V + 32)))}
  tau_j = 1 / (alpha_j + beta_j)
  d(j)/dtime = (j_inf - j) / tau_j
Component sodium_background_current
  values: g_bna = 0.00029 nanoS per picoF
  i_b_Na = g_bna * (V - E_Na)
Component L_type_Ca_current
  values: g_CaL = 0.000175 litre per farad second
  i_CaL = g_CaL * d * f * fCa * 4 * V * F^2 / (R * T) * (Ca_i * exp(2 * V * F / (R * T)) - 0.341 * Ca_o) / (exp(2 * V * F / (R * T)) - 1)
Component L_type_Ca_current_d_gate
  values: d = 0
  d_inf = 1 / (1 + exp((-5 - V) / 7.5))
  alpha_d = 1.4 / (1 + exp((-35 - V) / 13)) + 0.25
  beta_d = 1.4 / (1 + exp((V + 5) / 5))
  gamma_d = 1 / (1 + exp((50 - V) / 20))
  tau_d = 1 * alpha_d * beta_d + gamma_d
  d(d)/dtime = (d_inf - d) / tau_d
Component L_type_Ca_current_f_gate
  values: f = 1
  f_inf = 1 / (1 + exp((V + 20) / 7))
  tau_f = 1125 * exp((-(V + 27)^2) / 240) + 80 + 165 / (1 + exp((25 - V) / 10))
  d(f)/dtime = (f_inf - f) / tau_f
Component L_type_Ca_current_fCa_gate
  values: fCa = 1
  alpha_fCa = 1 / (1 + (Ca_i / 0.000325)^8)
  beta_fCa = 0.1 / (1 + exp((Ca_i - 0.0005) / 0.0001))
  gama_fCa = 0.2 / (1 + exp((Ca_i - 0.00075) / 0.0008))
  fCa_inf = (alpha_fCa + beta_fCa + gama_fCa + 0.23) / 1.46
  tau_fCa = 2
  d_fCa = (fCa_inf - fCa) / tau_fCa
  d(fCa)/dtime = {0 if fCa_inf > fCa and V > -60; otherwise d_fCa}
Component calcium_background_current
  values: g_bca = 0.000592 nanoS per picoF
  i_b_Ca = g_bca * (V - E_Ca)
Component transient_outward_current
  values: g_to = 0.294 nanoS per picoF
  i_to = g_to * r * s * (V - E_K)
Component transient_outward_current_s_gate
  values: s = 1
  s_inf = 1 / (1 + exp((V + 20) / 5))
  tau_s = 85 * exp((-(V + 45)^2) / 320) + 5 / (1 + exp((V - 20) / 5)) + 3
  d(s)/dtime = (s_inf - s) / tau_s
Component transient_outward_current_r_gate
  values: r = 0
  r_inf = 1 / (1 + exp((20 - V) / 6))
  tau_r = 9.5 * exp((-(V + 40)^2) / 1800) + 0.8
  d(r)/dtime = (r_inf - r) / tau_r
Component sodium_potassium_pump_current
  values: P_NaK = 1.362 picoA per picoF, K_mk = 1 millimolar, K_mNa = 40 millimolar
  i_NaK = P_NaK * K_o / (K_o + K_mk) * Na_i / (Na_i + K_mNa) / (1 + 0.1245 * exp((-0.1) * V * F / (R * T)) + 0.0353 * exp((-V) * F / (R * T)))
Component sodium_calcium_exchanger_current
  values: K_NaCa = 1000 picoA per picoF, K_sat = 0.1, alpha = 2.5, gamma = 0.35, Km_Ca = 1.38 millimolar, Km_Nai = 87.5 millimolar
  i_NaCa = K_NaCa * (exp(gamma * V * F / (R * T)) * Na_i^3 * Ca_o - exp((gamma - 1) * V * F / (R * T)) * Na_o^3 * Ca_i * alpha) / ((Km_Nai^3 + Na_o^3) * (Km_Ca + Ca_o) * (1 + K_sat * exp((gamma - 1) * V * F / (R * T))))
Component calcium_pump_current
  values: g_pCa = 0.825 picoA per picoF, K_pCa = 0.0005 millimolar
  i_p_Ca = g_pCa * Ca_i / (Ca_i + K_pCa)
Component potassium_pump_current
  values: g_pK = 0.0146 nanoS per picoF
  i_p_K = g_pK * (V - E_K) / (1 + exp((25 - V) / 5.98))
Component calcium_dynamics
  values: Ca_i = 0.0002 millimolar, Ca_o = 2 millimolar, Ca_SR = 0.2 millimolar, g = 1, tau_g = 2 millisecond, a_rel = 0.016464 millimolar per millisecond, b_rel = 0.25 millimolar, c_rel = 0.008232 millimolar per millisecond, K_up = 0.00025 millimolar, V_leak = 8e-05 per millisecond, Vmax_up = 0.000425 millimolar per millisecond, Buf_c = 0.15 millimolar, K_buf_c = 0.001 millimolar, Buf_sr = 10 millimolar, K_buf_sr = 0.3 millimolar, V_sr = 0.001094 micrometre3
  i_rel = (a_rel * Ca_SR^2 / (b_rel^2 + Ca_SR^2) + c_rel) * d * g
  i_up = Vmax_up / (1 + K_up^2 / Ca_i^2)
  i_leak = V_leak * (Ca_SR - Ca_i)
  g_inf = {1 / (1 + (Ca_i / 0.00035)^6) if Ca_i < 0.00035; otherwise 1 / (1 + (Ca_i / 0.00035)^16)}
  d_g = (g_inf - g) / tau_g
  d(g)/dtime = {0 if g_inf > g and V > -60; otherwise d_g}
  Ca_i_bufc = 1 / (1 + Buf_c * K_buf_c / (Ca_i + K_buf_c)^2)
  Ca_sr_bufsr = 1 / (1 + Buf_sr * K_buf_sr / (Ca_SR + K_buf_sr)^2)
  d(Ca_i)/dtime = Ca_i_bufc * (i_leak - i_up + i_rel - 1 * (i_CaL + i_b_Ca + i_p_Ca - 2 * i_NaCa) / (2 * 1 * V_c * F) * Cm)
  d(Ca_SR)/dtime = Ca_sr_bufsr * V_c / V_sr * (i_up - (i_rel + i_leak))
Component sodium_dynamics
  values: Na_i = 11.6 millimolar, Na_o = 140 millimolar
  d(Na_i)/dtime = (-1) * (i_Na + i_b_Na + 3 * i_NaK + 3 * i_NaCa) * Cm / (1 * V_c * F)
Component potassium_dynamics
  values: K_i = 138.3 millimolar, K_o = 5.4 millimolar
  d(K_i)/dtime = (-1) * (i_K1 + i_to + i_Kr + i_Ks + i_p_K + i_Stim - 2 * i_NaK) * Cm / (1 * V_c * F)